One lipid class (a kind of Glycerophosphoglycerophosphoglycerols), from SwissLipids.
SMILES: O(*)[C@@H](COP(OCC(COP(OC[C@H](O*)CO*)([O-])=O)O)([O-])=O)CO*

Name of this entry: Monolysocardiolipins.